4-amino-4-deoxy-beta-L-arabinose-lipid A biosynthesis in Shigella flexneri serotype 5b (strain 8401)

Class: Lipopolysaccharide metabolism

Member: Undecaprenyl phosphate-alpha-4-amino-4-deoxy-L-arabinose arabinosyl transferase, gene arnT (SFV_2327), UniProt Q0T2M6, EC 2.4.2.43
  4-amino-4-deoxy-alpha-L-arabinopyranosyl di-trans,octa-cis-undecaprenyl phosphate + lipid IVA = lipid IIA + di-trans,octa-cis-undecaprenyl phosphate.
  Location: Cell inner membrane; Multi-pass membrane protein
  Function: Catalyzes the transfer of the L-Ara4N moiety of the glycolipid undecaprenyl phosphate-alpha-L-Ara4N to lipid A. The modified arabinose is attached to lipid A and is required for resistance to polymyxin and cationic antimicrobial peptides.
  Evidence for the pathway: by sequence model
